Reaction: H2O + 2-Hydroxy-6-oxo-6-(3'-chlorophenyl)-hexa-2,4-dienoate <-> 2-Hydroxy-2,4-pentadienoate + 3-Chlorobenzoate (SABIO-RK)

Burkholderia cepacia: 2,6-dioxo-6-phenylhexa-3-enoate hydrolase (EC 3.7.1.8), bphD (Q2VLB9). Source: Identification of a Serine Hydrolase as a Key Determinant in the Microbial Degradation of Polychlorinated Biphenyls (PMID 10821847).
  - H2O + 2-Hydroxy-6-oxo-6-(3'-chlorophenyl)-hexa-2,4-dienoate => 3-Chlorobenzoate + 2-Hydroxy-2,4-pentadienoate; recombinant; pH 7.5, 25 °C; kcat 3.9 ± 0.1 s^-1, kcat/Km(2-Hydroxy-6-oxo-6-(3'-chlorophenyl)-hexa-2,4-dienoate) 8.5e+06 ± 4e+05 M^-1 s^-1, Km(2-Hydroxy-6-oxo-6-(3'-chlorophenyl)-hexa-2,4-dienoate) 4.6e-07 ± 3e-08 M